MNXR191902: RXN-48.c

Reaction: L-alanine + 2-amino-4-carboxypyrimidine = L-Lathyrine + CO2 + H2O
Not balanced or not checked.
Compounds:
- L-alanine (MNXM1105732; chebi:57972), C3H7NO2, charge 0, SMILES C[C@H]([NH3+])C(=O)[O-]
- 2-amino-4-carboxypyrimidine (MNXM6692; metacycM:2-AMINO-4-CARBOXYPYRIMIDINE), C5H4N3O2, charge -1, SMILES NC1=NC=CC(C(=O)[O-])=N1
- L-Lathyrine (MNXM12090; chebi:6259), C7H10N4O2, charge 0, SMILES NC1=NC=CC(C[C@H](N)C(=O)O)=N1
- CO2 (MNXM13; chebi:16526), CO2, charge 0, SMILES O=C=O
- H2O (WATER; mnx:WATER), H2O, charge 0, SMILES [H]O[H]

The same reaction in each source database:
- ModelSEED rxn24011 (RXN-48.c): L-Alanine + 2-amino-4-carboxypyrimidine = H2O + CO2 + Lathyrine
